MASP2: innate immunity interactions
Curated in InnateDB. Organism: Homo sapiens.

Cleavage reaction involving C3 and MASP2 (cleavage; MASP2 as enzyme, C3 as enzyme target). protease assay, PMID 11527969
Cleavage reaction involving MASP2 and C2 (cleavage; MASP2 as enzyme, C2 as enzyme target). protease assay, PMID 11527969
Cleavage reaction involving MASP2 and C4B (cleavage; MASP2 as enzyme, C4B as enzyme target). protease assay, PMID 11527969
Complex of 103 interactors (physical association). anti bait coimmunoprecipitation, peripheral blood, PMID 22278372
MASP2 interacts with FCN1 (physical association). coimmunoprecipitation, serum, PMID 16116205
MASP2 physically interacts with C4A (physical interaction). x-ray crystallography, PMID 22949645